ACTN1 (actinin alpha 1)
Homo sapiens, CollecTRI2

Regulator class: transcription cofactor
Content: signed links from curated resources and from text mining of abstracts (ExTRI2); counts in brackets are statements of an increase or a decrease

Activated targets (13):
- ARF6 (ARF GTPase 6): ExTRI2; PMID 22659138
- ASIC1 (acid sensing ion channel subunit 1): ExTRI2; PMID 26108662
- BCL2A1 (BCL2 related protein A1): ExTRI2; PMID 28613835
- CA2 (carbonic anhydrase 2): ExTRI2; PMID 33433005
- CACNA1C (calcium voltage-gated channel subunit alpha1 C): ExTRI2 (4 up, 0 down); PMID 33433005, 31985069, 28613835
- CAMK2G (calcium/calmodulin dependent protein kinase II gamma): ExTRI2; PMID 22427672
- CDC42 (cell division cycle 42): ExTRI2; PMID 24662836
- DNAH8 (dynein axonemal heavy chain 8): ExTRI2 (2 up, 0 down); PMID 6456018, 990286
- ICAM1 (intercellular adhesion molecule 1): ExTRI2; PMID 19691982
- IGLV2-8 (immunoglobulin lambda variable 2-8): ExTRI2 (2 up, 0 down); PMID 23664615
- MYH14 (myosin heavy chain 14): ExTRI2; PMID 20037648
- PKD2 (polycystin 2, transient receptor potential cation channel): ExTRI2 (2 up, 0 down); PMID 25954877, 15843396
- SERPINE1 (serpin family E member 1): ExTRI2; PMID 18408146

Repressed targets (5):
- ACTN4 (actinin alpha 4): ExTRI2; PMID 25860875, 31399951, 28579451
- GRIN1 (glutamate ionotropic receptor NMDA type subunit 1): ExTRI2; PMID 11854440, 17602661, 9952395
- PLD2 (phospholipase D2): ExTRI2 (0 up, 2 down); PMID 10801846
- VCL (vinculin): ExTRI2 (2 up, 1 down); PMID 16407299, 7988684, 3113423
- YAP1 (Yes1 associated transcriptional regulator): ExTRI2; PMID 33413564

Targets with no sign in the literature, given a positive sign by the database's default rules (8):
- ITGB1 (integrin subunit beta 1): ExTRI2; PMID 7691808, 26108662
- GRIN2B (glutamate ionotropic receptor NMDA type subunit 2B): ExTRI2; PMID 22427672
- GRIA4 (glutamate ionotropic receptor AMPA type subunit 4): ExTRI2; PMID 16190873
- ITGB2 (integrin subunit beta 2): ExTRI2; PMID 8104223
- MYOZ1 (myozenin 1): ExTRI2; PMID 11171996
- TTN (titin): ExTRI2; PMID 9245597
- SELL (selectin L): ExTRI2; PMID 7538138
- MYPN (myopalladin): ExTRI2; PMID 22892539
